Pathway figure: Molecular pathways involved in the mechanism of mLV injury
Paper: Meningeal lymphatic drainage: novel insights into central nervous system disease. Qiang Zhang, et al. Signal Transduct Target Ther. 2025;10(NA). PMC12050339, F7
Possible Homo sapiens genes, matched automatically to the figure's text: VEGFC, PRDM1, FOXC2, PIEZO1, EGFR, CDH5, CX3CR1, PROX1, LYVE1

Caption: Molecular pathways involved in the mechanism of mLV injury. a CCBE1 is involved in the processing of VEGFC,241–243 which is essential for the initial steps of lymphangiogenesis. The absence of CCBE1 and VEGFC leads to impaired development and dysfunction of meningeal lymphatic vessels.249 b FOXC2 is one of the main promoters of lymphatic valve development, while the forkhead transcription factor FOXO1 acts as an inhibitor of lymphatic valve formation and maintenance in LECs. Elevated FOXO1 is associated with reduced FOXC2, and Akt-mediated phosphorylation leads to FOXO1 inactivation, thereby facilitating lymphatic valve formation.264,265 c Piezo1 controls mLV drainage through two main mechanisms: it enhances the expression of Foxc2 and augments interstitial flow and functional drainage by facilitating VEGF-C expression, VEGFR3 activation, and lymphatic endothelial cell proliferation via integrin-mediated interactions with the extracellular matrix.282 d ERK1/2 signaling has been established as a participant in lymphangiogenesis,290,291 where EGFR dephosphorylation mediates the subsequent dephosphorylation of MEK1/2 and ERK1/2. This dephosphorylation of ERK1/2 may lead to a reduction in VEGFR3 and connexin expression, resulting in discontinuation of basal mLVs and impaired mLV drainage.47 e CGRP-triggered CLR signaling pathway activation led to the reorganization of LEC junctional and gap proteins, culminating in impaired lymphatic drainage function.316 f CcO-activated through PBM augments mitochondrial respiration and ATP synthesis efficiency in LECs, fostering enhanced cellular vitality and facilitating functional repair.328,329 Concurrently, CCO-induced NO production promotes ATP generation and is associated with ROS signaling pathways. g NO acts as a vasodilator by stimulating soluble guanylate cyclase, elevating cyclic-GMP, which activates protein kinase G, opens Ca2+-activated K+ channels, and promotes Ca2+ reuptake, inhibiting myosin light-chain kinase activity, and inducing lymphatic vessel relaxation.52,343 h CX3CR1 mediates leukocyte recruitment to form lymphatic thrombi post-IVH, leading to LEC injury and malfunction of mLVs.46 (a–h: Created with BioRender.com)
